MNXR116200: R241-RXN.c

Reaction: diphosphate + AMP + 3-phenylpropanoyl-CoA = 3-phenylpropanoate + ATP + CoA
Mass and charge balanced.
Compounds:
- diphosphate (MNXM11; chebi:33019), HO7P2, charge -3, SMILES [H]OP(=O)([O-])OP(=O)([O-])[O-]
- AMP (MNXM728294; chebi:456215), C10H12N5O7P, charge -2, SMILES NC1=NC=NC2=C1N=CN2[C@@H]1O[C@H](COP(=O)([O-])[O-])[C@@H](O)[C@H]1O
- 3-phenylpropanoyl-CoA (MNXM8128; chebi:85676), C30H40N7O17P3S, charge -4, SMILES CC(C)(COP(=O)([O-])OP(=O)([O-])OC[C@H]1O[C@@H](N2C=NC3=C2N=CN=C3N)[C@H](O)[C@@H]1OP(=O)([O-])[O-])[C@@H](O)C(=O)NCCC(=O)NCCSC(=O)CCC1=CC=CC=C1
- 3-phenylpropanoate (MNXM1403; chebi:51057), C9H9O2, charge -1, SMILES O=C([O-])CCC1=CC=CC=C1
- ATP (MNXM3; chebi:30616), C10H12N5O13P3, charge -4, SMILES NC1=NC=NC2=C1N=CN2[C@@H]1O[C@H](COP(=O)([O-])OP(=O)([O-])OP(=O)([O-])[O-])[C@@H](O)[C@H]1O
- CoA (MNXM727276; chebi:57287), C21H32N7O16P3S, charge -4, SMILES CC(C)(COP(=O)([O-])OP(=O)([O-])OC[C@H]1O[C@@H](N2C=NC3=C2N=CN=C3N)[C@H](O)[C@@H]1OP(=O)([O-])[O-])[C@@H](O)C(=O)NCCC(=O)NCCS
EC numbers: 6.2.1

The same reaction in each source database:
- MetaCyc R241-RXN: 3-phenylpropanoate + ATP + coenzyme A => 3-phenylpropanoyl-CoA + AMP + diphosphate
- ModelSEED rxn20688 (R241-RXN.c): ATP + CoA + Phenylpropanoate = PPi + AMP + H+ + 3-phenylpropionyl-CoA
